4-methyl-2-oxopentanoate + S-adenosyl-L-methionine = (3R)-3,4-dimethyl-2-oxopentanoate + S-adenosyl-L-homocysteine + H(+)
Rhea reaction RHEA:80807

Left side:
- 4-methyl-2-oxopentanoate: CHEBI:17865; formula C6H9O3, charge -1; SMILES CC(C)CC(=O)C(=O)[O-]
- S-adenosyl-L-methionine [S-adenosyl-L-methionine zwitterion]: CHEBI:59789; formula C15H23N6O5S, charge 1; SMILES C[S+](CC[C@H]([NH3+])C(=O)[O-])C[C@H]1O[C@@H](n2cnc3c(N)ncnc32)[C@H](O)[C@@H]1O
Right side:
- (3R)-3,4-dimethyl-2-oxopentanoate: CHEBI:231720; formula C7H11O3, charge -1; SMILES CC(C)[C@@H](C)C(=O)C(=O)[O-]
- S-adenosyl-L-homocysteine [S-adenosyl-L-homocysteine zwitterion]: CHEBI:57856; formula C14H20N6O5S, charge 0; SMILES Nc1ncnc2c1ncn2[C@@H]1O[C@H](CSCC[C@H]([NH3+])C(=O)[O-])[C@@H](O)[C@H]1O
- H(+) [hydron]: CHEBI:15378; formula H, charge 1; SMILES [H+]
Reaction SMILES (left to right): CC(C)CC(=O)C(=O)[O-].C[S+](CC[C@H]([NH3+])C(=O)[O-])C[C@H]1O[C@@H](N2C=NC3=C2N=CN=C3N)[C@H](O)[C@@H]1O>>CC(C)[C@@H](C)C(=O)C(=O)[O-].NC1=NC=NC2=C1N=CN2[C@@H]1O[C@H](CSCC[C@H]([NH3+])C(=O)[O-])[C@@H](O)[C@H]1O.[H+]
Status: approved, chemically balanced.

Literature: PMID:28247461, PMID:23161816, PMID:38887142
